NPM1P9 (Homo sapiens): relations recorded in Comparative Toxicogenomics Database

NPM1P9 is affected by benzo[a]pyrene [PMID 32234424].